Pathway figure: Mechanism Involved in Acute Liver Injury Induced by Intestinal Ischemia-Reperfusion
Paper: Mechanism Involved in Acute Liver Injury Induced by Intestinal Ischemia-Reperfusion. Binghui Jin, et al. Front Pharmacol. 2022;13:924695. PMC9185410, F5

Caption: AMPK-SIRT-1 signaling pathway.
